Target: MT-ND1+MT-ND2+MT-ND3+MT-ND4+MT-ND4L+MT-ND5+MT-ND6+NDUFA1+NDUFA10+NDUFA11+NDUFA12+NDUFA13+NDUFA2+NDUFA3+NDUFA5+NDUFA6+NDUFA7+NDUFA8+NDUFA9+NDUFAB1+NDUFB1+NDUFB10+NDUFB11+NDUFB2+NDUFB3+NDUFB4+NDUFB5+NDUFB6+NDUFB7+NDUFB8+NDUFB9+NDUFC1+NDUFC2+NDUFS1+NDUFS2+NDUFS3+NDUFS4+NDUFS5+NDUFS6+NDUFS7+NDUFS8+NDUFV1+NDUFV2+NDUFV3
Organism: Homo sapiens
Identifier: complex of O00217_O14561_O15239_O43181_O43674_O43676_O43677_O43678_O43920_O75251_O75306_O75380_O75438_O75489_O95139_O95167_O95168_O95169_O95178_O95182_O95298_O95299_O96000_P03886_P03891_P03897_P03901_P03905_P03915_P03923_P17568_P19404_P28331_P49821_P51970_P56181_P56556_Q16718_Q16795_Q86Y39_Q9NX14_Q9P0J0_Q9UI09_Q9Y6M9

Regulation collected from pathway and interaction resources:
CMC1+COA1+COA3+COX14+TIMM21 complex activates MT-ND1+MT-ND2+MT-ND3+MT-ND4+MT-ND4L+MT-ND5+MT-ND6+NDUFA1+NDUFA10+NDUFA11+NDUFA12+NDUFA13+NDUFA2+NDUFA3+NDUFA5+NDUFA6+NDUFA7+NDUFA8+NDUFA9+NDUFAB1+NDUFB1+NDUFB10+NDUFB11+NDUFB2+NDUFB3+NDUFB4+NDUFB5+NDUFB6+NDUFB7+NDUFB8+NDUFB9+NDUFC1+NDUFC2+NDUFS1+NDUFS2+NDUFS3+NDUFS4+NDUFS5+NDUFS6+NDUFS7+NDUFS8+NDUFV1+NDUFV2+NDUFV3 [SIGNOR; PMID 23260140]